M6A methylation profiles of immune cells in type 1 diabetes mellitus
The m6A methylation profiles of immune cells in type 1 diabetes mellitus. Yimeng Wang, et al. Front Immunol. 2022;13:1030728. PMC9707336, F6

Schematic overviews of T1DM-related signaling pathways enriched with hypomethylated mRNAs. (A) PI3K-Akt signaling pathway. (B) MAPK signaling pathway. The orange nodes represent hypomethylated mRNAs. The green nodes represent other mRNAs in the pathways that are not regulated by m6A.

Candidate Homo sapiens genes, from OCR of the figure and alias matching: SYK, TNF, CD19, FAS, CD14, TRADD, GRB2, PTEN, TRAF2, DAXX, TAB2, CD37, ECSIT, BAD, DAO, RAF1, NLK, MDM2, MAX, RBL2, CYC1
